MAFG: pathway-derived functional interactions
Reactome functional interaction network. Organism: Homo sapiens.

- MAFG is acted on by [expression control] MAFF, MAFK, USF1, ZBTB7A.
- MAFG is functionally linked, without direction, to [same complex, shared input] CREBBP, EP300, FOSB, NFE2, NFE2L2.